Reaction: Extracellular lipopolysaccharide group O:58 with a short O antigen polysaccharide [side 1] = Extracellular lipopolysaccharide group O:58 with a short O antigen polysaccharide [side 2]
Mass and charge balanced. Transport between compartments.

The same reaction in each source database:
- BiGG: Extracellular lipopolysaccharide group O:58 with a short O antigen polysaccharide [model boundary] = Extracellular lipopolysaccharide group O:58 with a short O antigen polysaccharide [extracellular]
- BiGG: Extracellular lipopolysaccharide group O:58 with a short O antigen polysaccharide [extracellular] = Extracellular lipopolysaccharide group O:58 with a short O antigen polysaccharide [periplasm]

Names: Lipopolysaccharide with a short O-antigenconsisting of 15 repeat unitsgroup O:58 export; Lipopolysaccharide with a short O-antigen consisting of 15 repeat units group O:58 lpt translocase via ATP binding cassette

Source identifiers: BiGG EX_LPS58_ST_e, BiGG LPS58TST
MetaNetX MNXR156553
